# CENPC
Type: protein
Organism: Homo sapiens
Identifier: Q03188
Protein name: Centromere protein C

Targets:
- CENPC up-regulates the activity of CENP-A nucleosome (complex) by binding. PMID 20566683
- CENPC is a component of CCAN complex (complex). PMID 18007590